Ligand: NAD
Organism: Mus musculus

Receptors in cell-cell communication lists:
1. Trpm2 (Transient receptor potential cation channel subfamily M member 2): listed by MEBOCOST; metabolite receptor